# Calcium hydroxide
KEGG compound C12277

Properties:
Formula: Ca(OH)2
Exact mass: 73.9681
Mol weight: 74.09

Comment:
Same as: D01083

Cross-references:
CAS: 1305-62-0
PubChem: 14421
ChEBI: 31341
J-GLOBAL: J43.728J
